tongxinluo
Oryctolagus cuniculus, Comparative Toxicogenomics Database, MeSH C513941

Tongxinluo results in decreased expression of:
- MMP1, MMP3, OLR1, TIMP1 (PMID 19801495)

Tongxinluo results in decreased expression of mRNA:
- FASLG (PMID 17313769)

Tongxinluo results in decreased expression of protein:
- MMP1 (PMID 17313769)
